Organism: Homo sapiens

Regulation collected from pathway and interaction resources:
1. Signalling regulators without a cited paper, each activates [this gene product]: PPARA, PPARD, PPARG, RXRA, RXRB, RXRG [Wang]
2. PPARD (Peroxisome proliferator-activated receptor delta) activates (majority of sources) or inhibits [this gene product] [ExTRI, KEGG, NTNU.Curated, RegNetwork, TRED, TRRUST, DoRothEA confidence A; PMID 15190076, 20516370, 21966511, 23208498]
3. PPARG (Peroxisome proliferator-activated receptor gamma) induces transcription of [this gene product] [ExTRI, GEREDB, KEGG, NTNU.Curated, ReMap, RegNetwork, TRED, TRRUST, DoRothEA confidence A; PMID 14570927, 15190076, 19934321, 23518684]
4. PPARA (Peroxisome proliferator-activated receptor alpha) induces transcription of [this gene product] [ExTRI, KEGG, NTNU.Curated, RegNetwork, TRED, TRRUST, DoRothEA confidence A; PMID 12099716, 15190076]
5. NR3C1 (Glucocorticoid receptor) induces transcription of [this gene product] [ENCODE-proximal, ExTRI, NTNU.Curated; PMID 19628874]
6. SMAD3 (SMAD family member 3) induces transcription of [this gene product] [ExTRI, NTNU.Curated, TRRUST, DoRothEA confidence D; PMID 24330518]
7. Transcription factors without a cited paper, each regulates transcription of [this gene product]: EGR1, ESR1 [PAZAR, RegNetwork, TRED, DoRothEA confidence A]; RARA [HOCOMOCO, JASPAR, RegNetwork, TRED, DoRothEA confidence C]; RXRB [HOCOMOCO, KEGG, DoRothEA confidence C]; RXRG [JASPAR, KEGG, DoRothEA confidence C]
8. hsa-miR-134-5p targets the mRNA of [this gene product] [miRTarBase; PMID 26546816]
9. hsa-miR-29b targets the mRNA of [this gene product] [miRTarBase; PMID 23354167]

Intercellular roles and location: ecm, extracellular, intracellular, ligand, secreted, transmembrane

Target: ANGPTL4
Identifier: Q9BY76
Protein name: Angiopoietin-related protein 4